enviPath rule Dihalomethyl derivative + Halomethyl derivative > 1-Halo-1-methylalcohol derivative + 1-Methylalcohol derivative: [H:5][C:1]([#6:6])([#1,#9,#17,#35,#53:4])[#9,#17,#35,#53]>>[H:5][C:1]([#6:6])([#8])[#1,#9,#17,#35,#53:4]

[H:5][C:1]([#6:6])([#1,#9,#17,#35,#53:4])[#9,#17,#35,#53]
[H:5][C:1]([#6:6])([#8])[#1,#9,#17,#35,#53:4]